A compound

## Properties
- Formula: C32H42O16
- Exact mass: 682.2473
- Mol weight: 682.66

## Classification
- Phytochemical compounds > Terpenoids > Triterpenoids (C30) > Dammarenes
- Glycosides > O-glycosides > Saponins > Triterpenoid

This compound is Bruceoside A.
KEGG compound C08753

## Cross-references
- CAS: 63306-30-9
- PubChem: 10946
- ChEBI: 3192
- KNApSAcK: C00003703
- J-GLOBAL: J34.279C
